Equation: ADP-alpha-D-glucose + D-fructose = sucrose + ADP + H(+)
Left side:
- ADP-alpha-D-glucose [ADP α-D-glucoside(2−)]: CHEBI:57498; formula C16H23N5O15P2, charge -2; SMILES Nc1ncnc2c1ncn2[C@@H]1O[C@H](COP(=O)([O-])OP(=O)([O-])O[C@H]2O[C@H](CO)[C@@H](O)[C@H](O)[C@H]2O)[C@@H](O)[C@H]1O
- D-fructose [D-fructofuranose]: CHEBI:37721; formula C6H12O6, charge 0; SMILES OC[C@H]1OC(O)(CO)[C@@H](O)[C@@H]1O
Right side:
- sucrose: CHEBI:17992; formula C12H22O11, charge 0; SMILES OC[C@H]1O[C@@](CO)(O[C@H]2O[C@H](CO)[C@@H](O)[C@H](O)[C@H]2O)[C@@H](O)[C@@H]1O
- ADP [ADP(3−)]: CHEBI:456216; formula C10H12N5O10P2, charge -3; SMILES Nc1ncnc2c1ncn2[C@@H]1O[C@H](COP(=O)([O-])OP(=O)([O-])[O-])[C@@H](O)[C@H]1O
- H(+) [hydron]: CHEBI:15378; formula H, charge 1; SMILES [H+]
Reaction SMILES (left to right): NC1=NC=NC2=C1N=CN2[C@@H]1O[C@H](COP(=O)([O-])OP(=O)([O-])O[C@H]2O[C@H](CO)[C@@H](O)[C@H](O)[C@H]2O)[C@@H](O)[C@H]1O.OC[C@H]1OC(O)(CO)[C@@H](O)[C@@H]1O>>OC[C@H]1O[C@@](CO)(O[C@H]2O[C@H](CO)[C@@H](O)[C@H](O)[C@H]2O)[C@@H](O)[C@@H]1O.NC1=NC=NC2=C1N=CN2[C@@H]1O[C@H](COP(=O)([O-])OP(=O)([O-])[O-])[C@@H](O)[C@H]1O.[H+]
Status: approved, chemically balanced.
Specific form of: an NDP-alpha-D-glucose + D-fructose = a ribonucleoside 5'-diphosphate + sucrose + H(+) (RHEA:16241)

Enzymes curated in Swiss-Prot (3 proteins, 3 organisms):
- Acidithiobacillus caldus (strain ATCC 51756 / DSM 8584 / KU): Acaty_c1477 (A0A059ZV61; experimental; PMID:25846332)
- Nitrosomonas europaea (strain ATCC 19718 / CIP 103999 / KCTC 2705 / NBRC 14298): ss2 (Q820M5; experimental; PMID:25846332, PMID:26013491)
- Thermosynechococcus vestitus (strain NIES-2133 / IAM M-273 / BP-1): susA (Q8DK23; experimental; PMID:23196182)

Literature: PMID:26013491, PMID:25846332, PMID:23196182, PMID:12773636

Enzyme classification: EC 2.4.1.13, sucrose synthase
Gene Ontology function: GO:0016157 sucrose synthase activity
Cross-references: KEGG R08676
Rhea entry RHEA:55080.
